iCstr1197FB23 (BioModels MODEL2304270003): Lysine biosynthesis
Organism: Corynebacterium striatum
9 reactions and 13 genes.

1. Aspartate kinase, EC 2.7.2.4
   L-Aspartate + ATP ⇌ 4-Phospho-L-aspartate + ADP  (default)
   Genes: I6J27_02055

2. Aspartate-semialdehyde dehydrogenase, EC 1.2.1.11
   L-Aspartate 4-semialdehyde + Nicotinamide adenine dinucleotide phosphate + Phosphate ⇌ 4-Phospho-L-aspartate + H+ + Nicotinamide adenine dinucleotide phosphate - reduced  (default)
   Genes: I6J27_02050

3. Homoserine dehydrogenase (NADPH), EC 1.1.1.3
   L-Homoserine + Nicotinamide adenine dinucleotide phosphate ⇌ L-Aspartate 4-semialdehyde + H+ + Nicotinamide adenine dinucleotide phosphate - reduced  (default)
   Genes: I6J27_10800

4. Succinyl-diaminopimelate desuccinylase, EC 3.5.1.18
   H2O + N-Succinyl-LL-2,6-diaminoheptanedioate → LL-2,6-Diaminoheptanedioate + Succinate  (default)
   Genes: I6J27_11080 or I6J27_12320 or I6J27_02755

5. Diaminopimelate epimerase, EC 5.1.1.7
   LL-2,6-Diaminoheptanedioate ⇌ Meso-2,6-Diaminoheptanedioate  (default)
   Genes: I6J27_08255

6. Diaminopimelate decarboxylase, EC 4.1.1.20
   Meso-2,6-Diaminoheptanedioate + H+ → CO2 + L-Lysine  (default)
   Genes: I6J27_10805

7. Tetrahydrodipicolinate succinylase, EC 2.3.1.117
   H2O + Succinyl-CoA + 2,3,4,5-Tetrahydrodipicolinate → Coenzyme A + N-Succinyl-2-L-amino-6-oxoheptanedioate  (default)
   Genes: I6J27_11090

8. Succinyldiaminopimelate transaminase, EC 2.6.1.17
   2-Oxoglutarate + N-Succinyl-LL-2,6-diaminoheptanedioate ⇌ L-Glutamate + N-Succinyl-2-L-amino-6-oxoheptanedioate  (default)
   Genes: I6J27_09135 or I6J27_11120 or I6J27_12245

9. 2 aminoadipate transaminase, EC 2.6.1.39
   2 Oxoadipate + L-Glutamate ⇌ L 2 Aminoadipate + 2-Oxoglutarate  (default)
   Genes: I6J27_02120